Reaction: H(+) + N(6)-(3-O-phospho-D-fructosyl)-L-lysine residue + ADP = N(6)-(D-fructosyl)-L-lysine(1+) residue + ATP
Mass and charge balanced.
Compounds:
- H(+) (MNXM1; mnx:PROTON), H, charge 1, SMILES [H+]
- N(6)-(3-O-phospho-D-fructosyl)-L-lysine residue (MNXM21331; chebi:143254), C12H22N2O9P*2, charge -1, SMILES [*]N[C@@H](CCCC[NH2+]CC(=O)[C@@H](OP(=O)([O-])[O-])[C@H](O)[C@H](O)CO)C([*])=O
- ADP (MNXM40333; chebi:456216), C10H12N5O10P2, charge -3, SMILES NC1=NC=NC2=C1N=CN2[C@@H]1O[C@H](COP(=O)([O-])OP(=O)([O-])[O-])[C@@H](O)[C@H]1O
- N(6)-(D-fructosyl)-L-lysine(1+) residue (MNXM21314; chebi:143253), C12H23N2O6*2, charge 1, SMILES [*]N[C@@H](CCCC[NH2+]CC(=O)[C@@H](O)[C@H](O)[C@H](O)CO)C([*])=O
- ATP (MNXM3; chebi:30616), C10H12N5O13P3, charge -4, SMILES NC1=NC=NC2=C1N=CN2[C@@H]1O[C@H](COP(=O)([O-])OP(=O)([O-])OP(=O)([O-])[O-])[C@@H](O)[C@H]1O

The same reaction in each source database:
- MetaCyc: a [protein]-N6-(1-deoxy-D-fructos-1-yl)-L-lysine + ATP => a [protein]-N6-(1-deoxy-3-O-phospho-D-fructos-1-yl)-L-lysine + ADP + H+
- ModelSEED: ATP + Protein-fructosamines = ADP + H+ + Protein-phospho-fructosamines

Names: protein-fructosamine 3-kinase; ATP:[protein]-N6-D-fructosyl-L-lysine 3-phosphotransferase; FN3K; RXN-12005.c; fructosamine 3-kinase
EC numbers: 2.7.1.171 (protein-fructosamine 3-kinase)
Source identifiers: MetaCyc RXN-12005, ModelSEED rxn22307
MetaNetX MNXR117283
